ADP-L-glycero-beta-D-manno-heptose:an alpha-L-glycero-D-manno-heptosyl-(1->5)-[alpha-Kdo-(2->4)]-alpha -Kdo-(2->6)-[lipid A] 3-alpha-heptosyltransferase
KEGG reaction R13004

Equation
ADP-L-glycero-beta-D-manno-heptose + G06499 <=> ADP + G13207

Compounds
* ADP (C00008, C10H15N5O10P2)
* ADP-L-glycero-beta-D-manno-heptose (C06398, C17H27N5O16P2)

Enzymes
* lipopolysaccharide heptosyltransferase II (EC 2.4.99.24)

Cross-references
* RHEA: 74074
